Microsomal glutathione S-transferase 3 (MGST3, UniProt O14880)

Organism: Homo sapiens
EC: 2.5.1.18
Copies in the complex: 3

Reactions catalysed
Aldophosphamide + Glutathione => 4-Glutathionyl cyclophosphamide + Water

Function
Also functions as a glutathione peroxidase.